RHEA:76279: hypoxanthine(out) + Na(+)(out) = hypoxanthine(in) + Na(+)(in)

Left side:
- hypoxanthine (outside): CHEBI:17368; formula C5H4N4O, charge 0; SMILES O=c1[nH]cnc2nc[nH]c12
- Na(+) [sodium(1+)] (outside): CHEBI:29101; formula Na, charge 1; SMILES [Na+]
Right side:
- hypoxanthine (inside): CHEBI:17368; formula C5H4N4O, charge 0; SMILES O=c1[nH]cnc2nc[nH]c12
- Na(+) [sodium(1+)] (inside): CHEBI:29101; formula Na, charge 1; SMILES [Na+]
Reaction SMILES (left to right): O=C1NC=NC2=C1N/C=N\2.[Na+]>>O=C1NC=NC2=C1N/C=N\2.[Na+]
Status: approved, transport across a membrane, chemically balanced.

Enzymes curated in Swiss-Prot (2 proteins, 2 organisms):
- Homo sapiens (Human): SLC23A3, Solute carrier family 23 member 3 (Q6PIS1; experimental; PMID:35094660)
- Mus musculus (Mouse): Slc23a3, Solute carrier family 23 member 3 (Q60850; by similarity)

Literature: PMID:20042597, PMID:8376366
